Organism: Alcanivorax borkumensis (strain ATCC 700651 / DSM 11573 / NCIMB 13689 / SK2)

Sub-pathway: (S)-tetrahydrodipicolinate from L-aspartate
Step 3 of 4: 4-hydroxy-tetrahydrodipicolinate synthase, gene dapA (ABO_0776), UniProt Q0VRH4, EC 4.3.3.7
  L-aspartate 4-semialdehyde + pyruvate = (2S,4S)-4-hydroxy-2,3,4,5-tetrahydrodipicolinate + H2O + H(+) [RHEA:34171]
  Location: Cytoplasm
  Function: Catalyzes the condensation of (S)-aspartate-beta-semialdehyde [(S)-ASA] and pyruvate to 4-hydroxy-tetrahydrodipicolinate (HTPA).
  Evidence for the pathway: by sequence model

Sub-pathway: LL-2,6-diaminopimelate from (S)-tetrahydrodipicolinate (succinylase route)
Step 3 of 3: Succinyl-diaminopimelate desuccinylase, gene dapE (ABO_1137), UniProt Q0VQG3, EC 3.5.1.18
  N-succinyl-(2S,6S)-2,6-diaminopimelate + H2O = (2S,6S)-2,6-diaminopimelate + succinate [RHEA:22608]
  Cofactors: Zn(2+), Co(2+)
  Function: Catalyzes the hydrolysis of N-succinyl-L,L-diaminopimelic acid (SDAP), forming succinate and LL-2,6-diaminopimelate (DAP), an intermediate involved in the bacterial biosynthesis of lysine and meso-diaminopimelic acid, an essential component of bacterial cell walls.
  Evidence for the pathway: by sequence model

Sub-pathway: DL-2,6-diaminopimelate from LL-2,6-diaminopimelate
Step 1 of 1: Diaminopimelate epimerase, gene dapF (ABO_2332), UniProt Q0VM18, EC 5.1.1.7
  (2S,6S)-2,6-diaminopimelate = meso-2,6-diaminopimelate [RHEA:15393]
  Location: Cytoplasm
  Evidence for the pathway: by sequence model

Pathway: L-lysine biosynthesis via DAP pathway (amino-acid biosynthesis) in Alcanivorax borkumensis (strain ATCC 700651 / DSM 11573 / NCIMB 13689 / SK2).
